Curated chemical-gene interactions, Comparative Toxicogenomics Database
Organism: Oryctolagus cuniculus

Interactions in context:
- the compound inhibits the reaction [Platelet Activating Factor binds to PTAFR protein] (PMID 11488464)

Compound: Aporphines (MeSH D001060)
